# Metabolic pathways (part 18 of 40)
KEGG reference pathway map01100

Methionine degradation (module M00035):
Step 2: S-Adenosyl-L-methionine <=> S-Adenosyl-L-homocysteine. Reaction R04858: S-Adenosyl-L-methionine + DNA cytosine <=> S-Adenosyl-L-homocysteine + 5-Methylcytosine in DNA [EC 2.1.1.37]. Catalysed by DNA (cytosine-5)-methyltransferase 1 (DNMT1, dcm, K00558); DNA (cytosine-5)-methyltransferase 3 (DNMT3, K17398).
Step 3: S-Adenosyl-L-homocysteine <=> L-Homocysteine. Reaction R00192: S-Adenosyl-L-homocysteine + H2O <=> Adenosine + L-Homocysteine [EC 3.13.2.1]. Catalysed by adenosylhomocysteinase (AHCY, ahcY, K01251).
Step 4: L-Serine + L-Homocysteine <=> L-Cystathionine. Reaction R01290: L-Serine + L-Homocysteine <=> L-Cystathionine + H2O [EC 4.2.1.22]. Catalysed by cystathionine beta-synthase (CBS, K01697); cysteine synthase / O-phosphoserine sulfhydrylase / cystathionine beta-synthase (cysO, K10150).

Adenine ribonucleotide biosynthesis, IMP => ADP,ATP (module M00049):
Step 1: IMP <=> N6-(1,2-Dicarboxyethyl)-AMP. Reaction R01135: GTP + IMP + L-Aspartate <=> GDP + Orthophosphate + N6-(1,2-Dicarboxyethyl)-AMP [EC 6.3.4.4]. Catalysed by adenylosuccinate synthase (purA, ADSS, K01939).
Step 2: N6-(1,2-Dicarboxyethyl)-AMP <=> AMP. Reaction R01083: N6-(1,2-Dicarboxyethyl)-AMP <=> Fumarate + AMP [EC 4.3.2.2]. Catalysed by adenylosuccinate lyase (purB, ADSL, K01756).
Step 3: AMP => ADP. Reaction R00127: ATP + AMP <=> 2 ADP [EC 2.7.4.3]. Catalysed by adenylate kinase (adk, AK, K00939); adenylate kinase (AK6, FAP7, K18532); adenylate/nucleoside-diphosphate kinase (AK9, K18533). Alternatively: Reaction R00333: Nucleoside triphosphate + AMP <=> NDP + ADP [EC 2.7.4.10]. Catalysed by nucleoside-triphosphate--adenylate kinase (AK3, K00944).
Step 4: ADP <=> ATP. Reaction R00331: ATP + NDP <=> ADP + Nucleoside triphosphate [EC 2.7.4.6]. Catalysed by nucleoside-diphosphate kinase (ndk, NME, K00940); adenylate/nucleoside-diphosphate kinase (AK9, K18533).

Guanine ribonucleotide biosynthesis, IMP => GDP,GTP (module M00050):
Step 1: IMP <=> Xanthosine 5'-phosphate. Reaction R01130: IMP + NAD+ + H2O <=> Xanthosine 5'-phosphate + NADH + H+ [EC 1.1.1.205]. Catalysed by IMP dehydrogenase (IMPDH, guaB, K00088).
Step 2: Xanthosine 5'-phosphate <=> GMP. Reaction R01230: ATP + Xanthosine 5'-phosphate + Ammonia <=> AMP + Diphosphate + GMP [EC 6.3.5.2]. Catalysed by GMP synthase (glutamine-hydrolysing) (guaA, GMPS, K01951). Alternatively: Reaction R01231: ATP + Xanthosine 5'-phosphate + L-Glutamine + H2O <=> AMP + Diphosphate + GMP + L-Glutamate [EC 6.3.5.2]. Catalysed by GMP synthase (glutamine-hydrolysing) (guaA, GMPS, K01951).
Step 3: GMP <=> GDP. Reaction R00332: ATP + GMP <=> ADP + GDP [EC 2.7.4.8]. Catalysed by guanylate kinase (gmk, GUK1, K00942).
Step 4: GDP <=> GTP. Reaction R00330: ATP + GDP <=> ADP + GTP [EC 2.7.4.6]. Catalysed by nucleoside-diphosphate kinase (ndk, NME, K00940); adenylate/nucleoside-diphosphate kinase (AK9, K18533).

Pyrimidine ribonucleotide biosynthesis, UMP => UDP/UTP,CDP/CTP (module M00052):
Step 1: UMP <=> UDP. Reaction R00158: ATP + UMP <=> ADP + UDP [EC 2.7.4.14, 2.7.4.22, 2.7.4.4]. Catalysed by uridylate kinase (pyrH, K09903); UMP-CMP kinase (CMPK1, UMPK, K13800); UMP-CMP kinase 2, mitochondrial (CMPK2, K13809).
Step 2: UDP <=> UTP. Reaction R00156: ATP + UDP <=> ADP + UTP [EC 2.7.4.6]. Catalysed by nucleoside-diphosphate kinase (ndk, NME, K00940); adenylate/nucleoside-diphosphate kinase (AK9, K18533).
Step 3: UTP <=> CTP. Reaction R00571: ATP + UTP + Ammonia <=> ADP + Orthophosphate + CTP [EC 6.3.4.2]. Catalysed by CTP synthase (pyrG, CTPS, K01937). Alternatively: Reaction R00573: ATP + UTP + L-Glutamine + H2O <=> ADP + Orthophosphate + CTP + L-Glutamate [EC 6.3.4.2]. Catalysed by CTP synthase (pyrG, CTPS, K01937).
Step 4: CTP <=> CDP. Reaction R00570: ATP + CDP <=> ADP + CTP [EC 2.7.4.6]. Catalysed by nucleoside-diphosphate kinase (ndk, NME, K00940); adenylate/nucleoside-diphosphate kinase (AK9, K18533).

Inositol phosphate metabolism, PI=> PIP2 => Ins(1,4,5)P3 => Ins(1,3,4,5)P4 (module M00130):
Step 1: 1-Phosphatidyl-D-myo-inositol <=> 1-Phosphatidyl-1D-myo-inositol 4-phosphate. Reaction R03361: ATP + 1-Phosphatidyl-D-myo-inositol <=> ADP + 1-Phosphatidyl-1D-myo-inositol 4-phosphate [EC 2.7.1.67]. Catalysed by phosphatidylinositol 4-kinase A (PI4KA, K00888); phosphatidylinositol 4-kinase type 2 (PI4K2, K13711); phosphatidylinositol 4-kinase B (PI4KB, K19801).
Step 2: 1-Phosphatidyl-1D-myo-inositol 4-phosphate <=> 1-Phosphatidyl-D-myo-inositol 4,5-bisphosphate. Reaction R03469: ATP + 1-Phosphatidyl-1D-myo-inositol 4-phosphate <=> ADP + 1-Phosphatidyl-D-myo-inositol 4,5-bisphosphate [EC 2.7.1.68]. Catalysed by 1-phosphatidylinositol-4-phosphate 5-kinase (PIP5K, K00889); phosphatidylinositol-4-phosphate 5-kinase-like protein 1 (PIP5KL1, K13712).
Step 3: 1-Phosphatidyl-D-myo-inositol 4,5-bisphosphate <=> D-myo-Inositol 1,4,5-trisphosphate. Reaction R03435: 1-Phosphatidyl-D-myo-inositol 4,5-bisphosphate + H2O <=> D-myo-Inositol 1,4,5-trisphosphate + 1,2-Diacyl-sn-glycerol [EC 3.1.4.11]. Catalysed by phosphatidylinositol phospholipase C, gamma-1 (PLCG1, K01116); phosphatidylinositol phospholipase C, delta (PLCD, K05857); phosphatidylinositol phospholipase C, beta (PLCB, K05858); phosphatidylinositol phospholipase C, gamma-2 (PLCG2, K05859); phosphatidylinositol phospholipase C, epsilon (PLCE, K05860); phosphatidylinositol phospholipase C, zeta (PLCZ, K05861); phosphatidylinositol phospholipase C, eta (PLCH, K19006).
Step 4: D-myo-Inositol 1,4,5-trisphosphate <=> 1D-myo-Inositol 1,3,4,5-tetrakisphosphate. Reaction R03433: ATP + D-myo-Inositol 1,4,5-trisphosphate <=> ADP + 1D-myo-Inositol 1,3,4,5-tetrakisphosphate [EC 2.7.1.127]. Catalysed by 1D-myo-inositol-triphosphate 3-kinase (ITPK, K00911).

Inositol phosphate metabolism, Ins(1,3,4,5)P4 => Ins(1,3,4)P3 => myo-inositol (module M00131):
Step 1: 1D-myo-Inositol 1,3,4,5-tetrakisphosphate <=> 1D-myo-Inositol 1,3,4-trisphosphate. Reaction R03430: 1D-myo-Inositol 1,3,4,5-tetrakisphosphate + H2O <=> 1D-myo-Inositol 1,3,4-trisphosphate + Orthophosphate [EC 3.1.3.56]. Catalysed by inositol polyphosphate 5-phosphatase INPP5A (INPP5A, K01106); type I inositol polyphosphate 5-phosphatase IP5P1/2 (IP5P1_2, K24221); inositol polyphosphate 5-phosphatase INPP5J/K (INPP5J_K, K24222).
Step 2: 1D-myo-Inositol 1,3,4-trisphosphate <=> D-myo-Inositol 3,4-bisphosphate. Reaction R03427: 1D-myo-Inositol 1,3,4-trisphosphate + H2O <=> D-myo-Inositol 3,4-bisphosphate + Orthophosphate [EC 3.1.3.57]. Catalysed by inositol polyphosphate 1-phosphatase (INPP1, K01107); 3'(2'), 5'-bisphosphate nucleotidase / inositol polyphosphate 1-phosphatase (SAL, K15422).
Step 3: D-myo-Inositol 3,4-bisphosphate <=> 1D-myo-Inositol 3-phosphate. Reaction R04372: D-myo-Inositol 3,4-bisphosphate + H2O <=> 1D-myo-Inositol 3-phosphate + Orthophosphate [EC 3.1.3.66]. Catalysed by inositol polyphosphate-4-phosphatase (INPP4, K01109).
Step 4: 1D-myo-Inositol 3-phosphate <=> myo-Inositol. Reaction R01187: 1D-myo-Inositol 3-phosphate + H2O <=> myo-Inositol + Orthophosphate [EC 3.1.3.25]. Catalysed by myo-inositol-1(or 4)-monophosphatase (IMPA, suhB, K01092); inositol-phosphate phosphatase / L-galactose 1-phosphate phosphatase (VTC4, K10047); inositol-phosphate phosphatase / L-galactose 1-phosphate phosphatase / histidinol-phosphatase (IMPL2, K18649).

Formaldehyde assimilation, xylulose monophosphate pathway (module M00344):
Step 1: Formaldehyde <=> Glycerone. Reaction R01440: D-Xylulose 5-phosphate + Formaldehyde <=> D-Glyceraldehyde 3-phosphate + Glycerone [EC 2.2.1.3]. Catalysed by dihydroxyacetone synthase (DAS, K17100).
Step 2: Glycerone <=> Glycerone phosphate. Reaction R01011: ATP + Glycerone <=> ADP + Glycerone phosphate [EC 2.7.1.29]. Catalysed by triose/dihydroxyacetone kinase / FAD-AMP lyase (cyclizing) (DAK, TKFC, K00863); glycerone kinase (dhaK, K28825).
Step 3: Glycerone phosphate <=> D-Fructose 1,6-bisphosphate. Reaction R01068 (fbp, ALDO, FBA, fbaB, fructose-bisphosphate aldolase / 6-deoxy-5-ketofructose 1-phosphate synthase, fructose-bisphosphate aldolase / 2-amino-3,7-dideoxy-D-threo-hept-6-ulosonate synthase), as in step 5 of module M00165.
Step 4: D-Fructose 1,6-bisphosphate <=> D-Fructose 6-phosphate. Reaction R00762 (fbp-SEBP, fbp, glpX, FBP, fbp3, glpX-SEBP, gpm2), as in step 6 of module M00165.

Polyamine biosynthesis, arginine => agmatine => putrescine => spermidine (module M00133):
Step 1: L-Arginine <=> Agmatine. Reaction R00566: L-Arginine <=> Agmatine + CO2 [EC 4.1.1.19]. Catalysed by arginine decarboxylase (K01583); arginine decarboxylase (adiA, K01584); arginine decarboxylase (speA, K01585); arginine decarboxylase (pdaD, K02626).
Step 2: Agmatine <=> Putrescine. Reaction R01157: Agmatine + H2O <=> Putrescine + Urea [EC 3.5.3.11]. Catalysed by agmatinase (speB, K01480).
Step 3: New starting compound: S-Adenosyl-L-methionine <=> S-Adenosylmethioninamine. Reaction R00178 (speD), as in step 2 of module M00034.
Step 4: S-Adenosylmethioninamine + Putrescine <=> Spermidine. Reaction R01920 (speE, SPE3-LYS9), as in step 3 of module M00034.

GABA biosynthesis, eukaryotes, putrescine => GABA (module M00135):
Step 1: Putrescine <=> N-Acetylputrescine. Reaction R01156: N-Acetylputrescine + H2O <=> Acetate + Putrescine [EC 3.5.1.62]. Enzyme: acetylputrescine deacetylase.
Step 2: N-Acetylputrescine <=> N4-Acetylaminobutanal. Reaction R04025: N-Acetylputrescine + H2O + Oxygen <=> N4-Acetylaminobutanal + Ammonia + Hydrogen peroxide [EC 1.4.3.4]. Catalysed by monoamine oxidase (MAO, aofH, K00274).
Step 3: N4-Acetylaminobutanal <=> 4-Acetamidobutanoate. Reaction R05050: N4-Acetylaminobutanal + NAD+ + H2O <=> 4-Acetamidobutanoate + NADH + H+ [EC 1.2.1.3]. Catalysed by aldehyde dehydrogenase (NAD+) (ALDH, K00128); aldehyde dehydrogenase family 9 member A1 (ALDH9A1, K00149); aldehyde dehydrogenase family 7 member A1 (ALDH7A1, K14085).
Step 4: 4-Acetamidobutanoate <=> 4-Aminobutanoate. Reaction R01987: 4-Aminobutanoate + Acetate <=> 4-Acetamidobutanoate + H2O [EC 3.5.1.63]. Enzyme: 4-acetamidobutyrate deacetylase.

GABA biosynthesis, prokaryotes, putrescine => GABA (module M00136):
Step 1: Putrescine <=> gamma-L-Glutamylputrescine. Reaction R07414: ATP + L-Glutamate + Putrescine <=> ADP + Orthophosphate + gamma-L-Glutamylputrescine [EC 6.3.1.11]. Catalysed by gamma-glutamylputrescine synthase (puuA, K09470).
Step 2: gamma-L-Glutamylputrescine <=> gamma-Glutamyl-gamma-aminobutyraldehyde. Reaction R07415: gamma-L-Glutamylputrescine + H2O + Oxygen <=> gamma-Glutamyl-gamma-aminobutyraldehyde + Ammonia + Hydrogen peroxide [EC 1.4.3.-]. Catalysed by gamma-glutamylputrescine oxidase (puuB, ordL, K09471).
Step 3: gamma-Glutamyl-gamma-aminobutyraldehyde <=> 4-(L-gamma-Glutamylamino)butanoate. Reaction R07417: gamma-Glutamyl-gamma-aminobutyraldehyde + NAD+ + H2O <=> 4-(L-gamma-Glutamylamino)butanoate + NADH + H+ [EC 1.2.1.99, 1.2.1.-]. Catalysed by 4-(gamma-glutamylamino)butanal dehydrogenase (puuC, aldH, K09472). Alternatively: Reaction R07418: gamma-Glutamyl-gamma-aminobutyraldehyde + NADP+ + H2O <=> 4-(L-gamma-Glutamylamino)butanoate + NADPH + H+ [EC 1.2.1.99]. Catalysed by 4-(gamma-glutamylamino)butanal dehydrogenase (puuC, aldH, K09472).
Step 4: 4-(L-gamma-Glutamylamino)butanoate <=> 4-Aminobutanoate. Reaction R07419: 4-(L-gamma-Glutamylamino)butanoate + H2O <=> 4-Aminobutanoate + L-Glutamate [EC 3.5.1.94]. Catalysed by gamma-glutamyl-gamma-aminobutyrate hydrolase (puuD, K09473).

CMP-KDO biosynthesis, ribulose-5P => CMP-KDO (module M00063):
Step 1: D-Ribulose 5-phosphate <=> D-Arabinose 5-phosphate. Reaction R01530: D-Arabinose 5-phosphate <=> D-Ribulose 5-phosphate [EC 5.3.1.13]. Catalysed by arabinose-5-phosphate isomerase (kdsD, kpsF, K06041).
Step 2: D-Arabinose 5-phosphate <=> 3-Deoxy-D-manno-octulosonate 8-phosphate. Reaction R03254: 3-Deoxy-D-manno-octulosonate 8-phosphate + Orthophosphate <=> Phosphoenolpyruvate + D-Arabinose 5-phosphate + H2O [EC 2.5.1.55]. Catalysed by 2-dehydro-3-deoxyphosphooctonate aldolase (KDO 8-P synthase) (kdsA, K01627).
Step 3: 3-Deoxy-D-manno-octulosonate 8-phosphate <=> 3-Deoxy-D-manno-octulosonate. Reaction R03350: 3-Deoxy-D-manno-octulosonate 8-phosphate + H2O <=> 3-Deoxy-D-manno-octulosonate + Orthophosphate [EC 3.1.3.45]. Catalysed by 3-deoxy-D-manno-octulosonate 8-phosphate phosphatase (KDO 8-P phosphatase) (kdsC, K03270).
Step 4: 3-Deoxy-D-manno-octulosonate <=> CMP-3-deoxy-D-manno-octulosonate. Reaction R03351: CTP + 3-Deoxy-D-manno-octulosonate <=> Diphosphate + CMP-3-deoxy-D-manno-octulosonate [EC 2.7.7.38]. Catalysed by 3-deoxy-manno-octulosonate cytidylyltransferase (CMP-KDO synthetase) (kdsB, K00979).

C1-unit interconversion, eukaryotes (module M00141):
Step 1: Tetrahydrofolate <=> 5,10-Methylenetetrahydrofolate. Reaction R00945 (glyA), as in step 1 of module M00346.
Step 2: 5,10-Methylenetetrahydrofolate <=> 5,10-Methenyltetrahydrofolate. Reaction R01220 (MTHFD, mtdA, folD), as in step 5 of module M00377. Alternatively: Reaction R01218: 5,10-Methylenetetrahydrofolate + NAD+ <=> 5,10-Methenyltetrahydrofolate + NADH [EC 1.5.1.15]. Catalysed by methylenetetrahydrofolate dehydrogenase (NAD+) (MTD1, K00295); methylenetetrahydrofolate dehydrogenase(NAD+) / 5,10-methenyltetrahydrofolate cyclohydrolase (MTHFD2, K13403).
Step 3: 5,10-Methenyltetrahydrofolate <=> 10-Formyltetrahydrofolate. Reaction R01655 (MTHFD, folD, fchA, MTHFD2), as in step 4 of module M00377.
Step 4: 10-Formyltetrahydrofolate <=> Tetrahydrofolate. Reaction R00943 (MTHFD, fhs, MTHFD1L), as in step 3 of module M00377.

Glycosaminoglycan biosynthesis, linkage tetrasaccharide (module M00057):
Step 1: [Protein]-L-serine <=> (Xyl)1 (Ser)1. Reaction R05925: UDP-D-xylose + [Protein]-L-serine <=> UDP + G00154 [EC 2.4.2.26, 2.4.2.63]. Catalysed by protein xylosyltransferase (XYLT, K00771).
Step 2: (Xyl)1 (Ser)1 <=> (Gal)1 (Xyl)1 (Ser)1. Reaction R05926: UDP-D-galactose + G00154 <=> UDP + G00155 [EC 2.4.1.133]. Catalysed by xylosylprotein 4-beta-galactosyltransferase (B4GALT7, K00733).
Step 3: (Gal)1 (Xyl)1 (Ser)1 <=> (Gal)2 (Xyl)1 (Ser)1. Reaction R05927: UDP-D-galactose + G00155 <=> UDP + G00156 [EC 2.4.1.134]. Catalysed by galactosylxylosylprotein 3-beta-galactosyltransferase (B3GALT6, K00734).
Step 4: (Gal)2 (Xyl)1 (Ser)1 <=> (Gal)2 (GlcA)1 (Xyl)1 (Ser)1. Reaction R05928: UDP-D-glucuronate + G00156 <=> UDP + G00157 [EC 2.4.1.135]. Catalysed by galactosylgalactosylxylosylprotein 3-beta-glucuronosyltransferase 3 (B3GAT3, K10158).

Formaldehyde assimilation, ribulose monophosphate pathway (module M00345):
Step 1: Reaction R05338: D-Ribulose 5-phosphate + Formaldehyde <=> D-arabino-Hex-3-ulose 6-phosphate [EC 4.1.2.43]. Catalysed by 3-hexulose-6-phosphate synthase (hxlA, K08093); bifunctional enzyme Fae/Hps (fae-hps, K13812); 3-hexulose-6-phosphate synthase / 6-phospho-3-hexuloisomerase (hps-phi, K13831).
Step 2: Reaction R05339: D-arabino-Hex-3-ulose 6-phosphate <=> D-Fructose 6-phosphate [EC 5.3.1.27]. Catalysed by 6-phospho-3-hexuloisomerase (hxlB, K08094); 3-hexulose-6-phosphate synthase / 6-phospho-3-hexuloisomerase (hps-phi, K13831).
Step 3: D-Fructose 6-phosphate <=> D-Fructose 1,6-bisphosphate. Reaction R00756 (pfkA, pfkB, pfk, PFK9), as in step 3 of module M00001.
Step 4: D-Fructose 1,6-bisphosphate <=> D-Glyceraldehyde 3-phosphate. Reaction R01068 (fbp, ALDO, FBA, fbaB, fructose-bisphosphate aldolase / 6-deoxy-5-ketofructose 1-phosphate synthase, fructose-bisphosphate aldolase / 2-amino-3,7-dideoxy-D-threo-hept-6-ulosonate synthase), as in step 5 of module M00165.

Melatonin biosynthesis, animals, tryptophan => serotonin => melatonin (module M00037):
Step 1: L-Tryptophan <=> 5-Hydroxy-L-tryptophan. Reaction R01814: Tetrahydrobiopterin + L-Tryptophan + Oxygen <=> 5-Hydroxy-L-tryptophan + Dihydrobiopterin + H2O [EC 1.14.16.4]. Catalysed by tryptophan 5-monooxygenase (TPH1_2, K00502).
Step 2: 5-Hydroxy-L-tryptophan <=> Serotonin. Reaction R02701: 5-Hydroxy-L-tryptophan <=> Serotonin + CO2 [EC 4.1.1.28]. Catalysed by aromatic-L-amino-acid/L-tryptophan decarboxylase (DDC, TDC, K01593).
Step 3: Serotonin <=> N-Acetylserotonin. Reaction R02911: Acetyl-CoA + Serotonin <=> CoA + N-Acetylserotonin [EC 2.3.1.87]. Catalysed by arylalkylamine N-acetyltransferase (AANAT, K00669); aralkylamine N-acetyltransferase (SNAT, K22450).
Step 4: N-Acetylserotonin <=> Melatonin. Reaction R03130: S-Adenosyl-L-methionine + N-Acetylserotonin <=> S-Adenosyl-L-homocysteine + Melatonin [EC 2.1.1.4]. Catalysed by acetylserotonin O-methyltransferase (ASMT, K00543); caffeic acid 3-O-methyltransferase / acetylserotonin O-methyltransferase / flavone 3'-O-methyltransferase (COMT, K13066); acetylserotonin O-methyltransferase, plant (ASMT, K22588).

Catecholamine biosynthesis, tyrosine => dopamine => noradrenaline => adrenaline (module M00042):
Step 1: L-Tyrosine <=> 3,4-Dihydroxy-L-phenylalanine. Reaction R00731: L-Tyrosine + Oxygen <=> 3,4-Dihydroxy-L-phenylalanine + H2O [EC 1.14.18.1]. Catalysed by tyrosinase (TYR, K00505). Alternatively: Reaction R01815: Tetrahydrobiopterin + L-Tyrosine + Oxygen <=> 3,4-Dihydroxy-L-phenylalanine + Dihydrobiopterin + H2O [EC 1.14.16.2]. Catalysed by tyrosine 3-monooxygenase (TH, K00501).
Step 2: 3,4-Dihydroxy-L-phenylalanine <=> Dopamine. Reaction R02080: 3,4-Dihydroxy-L-phenylalanine <=> Dopamine + CO2 [EC 4.1.1.25, 4.1.1.28]. Catalysed by tyrosine decarboxylase (TYDC, K01592); aromatic-L-amino-acid/L-tryptophan decarboxylase (DDC, TDC, K01593); L-tyrosine/L-DOPA decarboxylase (TYDC, K29212).
Step 3: Dopamine <=> L-Noradrenaline. Reaction R02535: Dopamine + 2 Ascorbate + Oxygen <=> L-Noradrenaline + 2 Monodehydroascorbate + H2O [EC 1.14.17.1]. Catalysed by dopamine beta-monooxygenase (DBH, K00503).
Step 4: L-Noradrenaline <=> L-Adrenaline. Reaction R02533: S-Adenosyl-L-methionine + L-Noradrenaline <=> S-Adenosyl-L-homocysteine + L-Adrenaline [EC 2.1.1.28]. Catalysed by phenylethanolamine N-methyltransferase (PNMT, K00553).

Creatine pathway (module M00047):
Step 1: L-Arginine <=> Guanidinoacetate. Reaction R00565: L-Arginine + Glycine <=> L-Ornithine + Guanidinoacetate [EC 2.1.4.1]. Catalysed by glycine amidinotransferase (GATM, K00613).
Step 2: Guanidinoacetate <=> Creatine. Reaction R01883: S-Adenosyl-L-methionine + Guanidinoacetate <=> S-Adenosyl-L-homocysteine + Creatine [EC 2.1.1.2]. Catalysed by guanidinoacetate N-methyltransferase (GAMT, K00542).
Step 3: Creatine <=> Phosphocreatine. Reaction R01881: ATP + Creatine <=> ADP + Phosphocreatine [EC 2.7.3.2]. Catalysed by creatine kinase (K00933); creatine kinase M-type (CKM, K27382).
Step 4: Phosphocreatine <=> Creatinine. Reaction R07420: Phosphocreatine <=> Creatinine + Orthophosphate. Non-enzymatic.

Abscisic acid biosynthesis, plants, 9'-cis-neoxanthin/9-cis-violaxanthin => abscisic acid (module M00372):
Step 1: 9'-cis-Neoxanthin <=> Xanthoxin. Reaction R06952: 9'-cis-Neoxanthin + Oxygen <=> Xanthoxin + C25-Allenic-apo-aldehyde [EC 1.13.11.51]. Catalysed by 9-cis-epoxycarotenoid dioxygenase (NCED, K09840).
Step 2: New starting compound: 9-cis-Violaxanthin <=> Xanthoxin. Reaction R06953: 9-cis-Violaxanthin + Oxygen <=> Xanthoxin + C25-Epoxy-apo-aldehyde [EC 1.13.11.51]. Catalysed by 9-cis-epoxycarotenoid dioxygenase (NCED, K09840).
Step 3: Xanthoxin <=> Abscisic aldehyde. Reaction R06954: Xanthoxin + NAD+ <=> Abscisic aldehyde + NADH + H+ [EC 1.1.1.288]. Catalysed by xanthoxin dehydrogenase (ABA2, K09841).
Step 4: Abscisic aldehyde <=> Abscisate. Reaction R06957: Abscisic aldehyde + H2O + Oxygen <=> Abscisate + Hydrogen peroxide [EC 1.2.3.14]. Catalysed by abscisic-aldehyde oxidase (AAO3, K09842).

Entner-Doudoroff pathway, glucose-6P => glyceraldehyde-3P + pyruvate (module M00008):
Step 1: beta-D-Glucose 6-phosphate <=> D-Glucono-1,5-lactone 6-phosphate. Reaction R02736 (G6PD, H6PD), as in step 1 of module M00004.
Step 2: D-Glucono-1,5-lactone 6-phosphate <=> 6-Phospho-D-gluconate. Reaction R02035 (PGLS, pgl, H6PD), as in step 2 of module M00004.
Step 3: 6-Phospho-D-gluconate <=> 2-Dehydro-3-deoxy-6-phospho-D-gluconate. Reaction R02036: 6-Phospho-D-gluconate <=> 2-Dehydro-3-deoxy-6-phospho-D-gluconate + H2O [EC 4.2.1.12]. Catalysed by phosphogluconate dehydratase (edd, K01690).
Step 4: 2-Dehydro-3-deoxy-6-phospho-D-gluconate <=> D-Glyceraldehyde 3-phosphate + Pyruvate. Reaction R05605 (eda, kdpgA, dgaF, kdgA), as in step 3 of module M00633.

Proline biosynthesis, glutamate => proline (module M00015):
Step 1: L-Glutamate <=> L-Glutamyl 5-phosphate. Reaction R00239: ATP + L-Glutamate <=> ADP + L-Glutamyl 5-phosphate [EC 2.7.2.11]. Catalysed by glutamate 5-kinase (proB, K00931); delta-1-pyrroline-5-carboxylate synthetase (ALDH18A1, P5CS, K12657).
Step 2: L-Glutamyl 5-phosphate <=> L-Glutamate 5-semialdehyde. Reaction R03313: L-Glutamate 5-semialdehyde + Orthophosphate + NADP+ <=> L-Glutamyl 5-phosphate + NADPH + H+ [EC 1.2.1.41]. Catalysed by glutamate-5-semialdehyde dehydrogenase (proA, K00147); delta-1-pyrroline-5-carboxylate synthetase (ALDH18A1, P5CS, K12657).
Step 3: L-Glutamate 5-semialdehyde <=> (S)-1-Pyrroline-5-carboxylate. Reaction R03314: L-Glutamate 5-semialdehyde <=> (S)-1-Pyrroline-5-carboxylate + H2O. Non-enzymatic.
Step 4: (S)-1-Pyrroline-5-carboxylate <=> L-Proline. Reaction R01251: L-Proline + NADP+ <=> (S)-1-Pyrroline-5-carboxylate + NADPH + H+ [EC 1.5.1.2]. Catalysed by pyrroline-5-carboxylate reductase (proC, K00286).

C4-dicarboxylic acid cycle, NADP - malic enzyme type (module M00172):
Step 1: Phosphoenolpyruvate <=> Oxaloacetate. Reaction R00345 (ppc), as in step 3 of module M00173.
Step 2: Oxaloacetate <=> (S)-Malate. Reaction R00343: (S)-Malate + NADP+ <=> Oxaloacetate + NADPH + H+ [EC 1.1.1.299, 1.1.1.82]. Catalysed by malate dehydrogenase (NADP+) (K00051).
Step 3: (S)-Malate <=> Pyruvate + CO2. Reaction R00216: (S)-Malate + NADP+ <=> Pyruvate + CO2 + NADPH + H+ [EC 1.1.1.40]. Catalysed by malate dehydrogenase (oxaloacetate-decarboxylating)(NADP+) (maeB, K00029).
Step 4: Pyruvate <=> Phosphoenolpyruvate. Reaction R00206 (ppdK), as in step 2 of module M00173.

Assimilatory sulfate reduction, sulfate => H2S (module M00176):
Step 1: Sulfate <=> Adenylyl sulfate. Reaction R00529: ATP + Sulfate <=> Diphosphate + Adenylyl sulfate [EC 2.7.7.4]. Catalysed by bifunctional enzyme CysN/CysC (cysNC, K00955); sulfate adenylyltransferase subunit 1 (cysN, K00956); sulfate adenylyltransferase subunit 2 (cysD, K00957); sulfate adenylyltransferase (sat, met3, K00958); 3'-phosphoadenosine 5'-phosphosulfate synthase (PAPSS, K13811).
Step 2: Adenylyl sulfate <=> 3'-Phosphoadenylyl sulfate. Reaction R00509: ATP + Adenylyl sulfate <=> ADP + 3'-Phosphoadenylyl sulfate [EC 2.7.1.25]. Catalysed by adenylylsulfate kinase (cysC, K00860); bifunctional enzyme CysN/CysC (cysNC, K00955); 3'-phosphoadenosine 5'-phosphosulfate synthase (PAPSS, K13811).
Step 3: 3'-Phosphoadenylyl sulfate <=> Sulfite. Reaction R02021: Thioredoxin + 3'-Phosphoadenylyl sulfate <=> Thioredoxin disulfide + Sulfite + Adenosine 3',5'-bisphosphate [EC 1.8.4.8]. Catalysed by phosphoadenosine phosphosulfate reductase (cysH, K00390).
Step 4: Sulfite <=> Hydrogen sulfide. Reaction R00858: Hydrogen sulfide + 3 NADP+ + 3 H2O <=> Sulfite + 3 NADPH + 3 H+ [EC 1.8.1.2]. Catalysed by sulfite reductase (NADPH) flavoprotein alpha-component (cysJ, K00380); sulfite reductase (NADPH) hemoprotein beta-component (cysI, K00381); anaerobic sulfite reductase subunit C (asrC, K00385); anaerobic sulfite reductase subunit A (asrA, K16950); anaerobic sulfite reductase subunit B (asrB, K16951). Alternatively: Reaction R00859: Hydrogen sulfide + 6 Oxidized ferredoxin + 3 H2O <=> Sulfite + 6 Reduced ferredoxin + 6 H+ [EC 1.8.7.1]. Catalysed by sulfite reductase (ferredoxin) (sir, K00392).

Isoleucine biosynthesis, pyruvate => 2-oxobutanoate (module M00535):
Step 1: Pyruvate <=> (R)-2-Methylmalate. Reaction R07399: Acetyl-CoA + Pyruvate + H2O <=> (R)-2-Methylmalate + CoA [EC 2.3.3.21]. Catalysed by (R)-citramalate synthase (cimA, K09011).
Step 2: (R)-2-Methylmalate <=> 2-Methylmaleate. Reaction R03896: (R)-2-Methylmalate <=> 2-Methylmaleate + H2O [EC 4.2.1.35]. Catalysed by 3-isopropylmalate/(R)-2-methylmalate dehydratase large subunit (leuC, IPMI-L, K01703); 3-isopropylmalate/(R)-2-methylmalate dehydratase small subunit (leuD, IPMI-S, K01704).
Step 3: 2-Methylmaleate <=> D-erythro-3-Methylmalate. Reaction R03898: 2-Methylmaleate + H2O <=> D-erythro-3-Methylmalate [EC 4.2.1.35]. Catalysed by 3-isopropylmalate/(R)-2-methylmalate dehydratase large subunit (leuC, IPMI-L, K01703); 3-isopropylmalate/(R)-2-methylmalate dehydratase small subunit (leuD, IPMI-S, K01704).
Step 4: D-erythro-3-Methylmalate <=> 2-Oxobutanoate. Reaction R00994: 2-Oxobutanoate + CO2 + NADH + H+ <=> D-erythro-3-Methylmalate + NAD+ [EC 1.1.1.85]. Catalysed by 3-isopropylmalate dehydrogenase (leuB, IMDH, K00052).

Benzoyl-CoA degradation, benzoyl-CoA => 3-hydroxypimeloyl-CoA (module M00541):
Step 1: Benzoyl-CoA => Cyclohexa-1,5-diene-1-carbonyl-CoA. Reaction R02451: Benzoyl-CoA + Reduced ferredoxin + 2 ATP + 2 H2O <=> Cyclohexa-1,5-diene-1-carbonyl-CoA + Oxidized ferredoxin + 2 Orthophosphate + 2 ADP [EC 1.3.7.8]. Catalysed by benzoyl-CoA reductase subunit C (bcrC, badD, K04112); benzoyl-CoA reductase subunit B (bcrB, badE, K04113); benzoyl-CoA reductase subunit A (bcrA, badF, K04114); benzoyl-CoA reductase subunit D (bcrD, badG, K04115). Alternatively: Reaction R10961: Benzoyl-CoA + Reduced acceptor <=> Cyclohexa-1,5-diene-1-carbonyl-CoA + Acceptor [EC 1.3.-.-]. Catalysed by benzoyl-CoA reductase subunit BamB (bamB, K19515); benzoyl-CoA reductase subunit BamC (bamC, K19516).
Step 2: Cyclohexa-1,5-diene-1-carbonyl-CoA <=> 6-Hydroxycyclohex-1-ene-1-carbonyl-CoA. Reaction R05597: Cyclohexa-1,5-diene-1-carbonyl-CoA + H2O <=> 6-Hydroxycyclohex-1-ene-1-carbonyl-CoA [EC 4.2.1.100]. Catalysed by cyclohexa-1,5-dienecarbonyl-CoA hydratase (dch, K07537).
Step 3: 6-Hydroxycyclohex-1-ene-1-carbonyl-CoA <=> 6-Oxocyclohex-1-ene-1-carbonyl-CoA. Reaction R05581: 6-Hydroxycyclohex-1-ene-1-carbonyl-CoA + NAD+ <=> 6-Oxocyclohex-1-ene-1-carbonyl-CoA + NADH + H+ [EC 1.1.1.368]. Catalysed by 6-hydroxycyclohex-1-ene-1-carbonyl-CoA dehydrogenase (had, K07538).
Step 4: 6-Oxocyclohex-1-ene-1-carbonyl-CoA <=> 3-Hydroxypimeloyl-CoA. Reaction R05594: 6-Oxocyclohex-1-ene-1-carbonyl-CoA + 2 H2O <=> 3-Hydroxypimeloyl-CoA [EC 3.7.1.21]. Catalysed by 6-oxocyclohex-1-ene-carbonyl-CoA hydrolase (oah, K07539).

Benzene/toluene degradation, benzene => catechol / toluene => 3-methylcatechol (module M00547):
Step 1: Benzene <=> cis-1,2-Dihydrobenzene-1,2-diol. Reaction R03543: Benzene + Oxygen + NADH + H+ <=> cis-1,2-Dihydrobenzene-1,2-diol + NAD+ [EC 1.14.12.3]. Catalysed by benzene/toluene/chlorobenzene dioxygenase subunit alpha (todC1, bedC1, K03268); benzene/toluene/chlorobenzene dioxygenase subunit beta (todC2, bedC2, K16268); benzene/toluene/chlorobenzene dioxygenase ferredoxin component (todB, tcbAc, K18089); benzene/toluene/chlorobenzene dioxygenase ferredoxin reductase component (todA, tcbAd, K18090).
Step 2: cis-1,2-Dihydrobenzene-1,2-diol <=> Catechol. Reaction R00812: cis-1,2-Dihydrobenzene-1,2-diol + NAD+ <=> Catechol + NADH + H+ [EC 1.3.1.19]. Catalysed by cis-1,2-dihydrobenzene-1,2-diol/chlorobenzene dihydrodiol dehydrogenase (todD, tcbB, K16269).
Step 3: New starting compound: Toluene <=> Toluene-cis-dihydrodiol. Reaction R03559: Toluene + Oxygen + NADH + H+ <=> Toluene-cis-dihydrodiol + NAD+ [EC 1.14.12.11]. Catalysed by benzene/toluene/chlorobenzene dioxygenase subunit alpha (todC1, bedC1, K03268); benzene/toluene/chlorobenzene dioxygenase subunit beta (todC2, bedC2, K16268); benzene/toluene/chlorobenzene dioxygenase ferredoxin component (todB, tcbAc, K18089); benzene/toluene/chlorobenzene dioxygenase ferredoxin reductase component (todA, tcbAd, K18090).
Step 4: Toluene-cis-dihydrodiol <=> 2,3-Dihydroxytoluene. Reaction R04088: Toluene-cis-dihydrodiol + NAD+ <=> 2,3-Dihydroxytoluene + NADH + H+ [EC 1.3.1.19]. Catalysed by cis-1,2-dihydrobenzene-1,2-diol/chlorobenzene dihydrodiol dehydrogenase (todD, tcbB, K16269).

Glycine cleavage system (module M00621):
Step 1: Reaction R03425: Glycine + Lipoylprotein <=> [Protein]-S8-aminomethyldihydrolipoyllysine + CO2 [EC 1.4.4.2]. Catalysed by glycine cleavage system P protein (glycine dehydrogenase) (GLDC, gcvP, K00281); glycine cleavage system P protein (glycine dehydrogenase) subunit 1 (gcvPA, K00282); glycine cleavage system P protein (glycine dehydrogenase) subunit 2 (gcvPB, K00283).
Step 2: Reaction R04125: [Protein]-S8-aminomethyldihydrolipoyllysine + Tetrahydrofolate <=> Dihydrolipoylprotein + 5,10-Methylenetetrahydrofolate + Ammonia [EC 2.1.2.10]. Catalysed by glycine cleavage system T protein (aminomethyltransferase) (gcvT, AMT, K00605).
Step 3: Dihydrolipoylprotein <=> Lipoylprotein. Reaction R03815: Dihydrolipoylprotein + NAD+ <=> Lipoylprotein + NADH + H+ [EC 1.8.1.4]. Catalysed by dihydrolipoyl dehydrogenase (DLD, lpd, K00382).
Step 4: From the substrate of step 2: Glycine + Tetrahydrofolate <=> Ammonia + 5,10-Methylenetetrahydrofolate. Reaction R01221 (GLDC, gcvPA, gcvPB, DLD, gcvT, gcvH), as in step 10 of module M00532.

Galacturonate degradation, fungi, galacturonate => glycerol (module M00630):
Step 1: D-Galacturonate <=> L-Galactonate. Reaction R07676: L-Galactonate + NADP+ <=> D-Galacturonate + NADPH + H+ [EC 1.1.1.365, 1.1.1.-]. Catalysed by D-galacturonate reductase (GAAA, K18106); D-galacturonate reductase (gar1, K19634). Alternatively: Reaction R10565: L-Galactonate + NAD+ <=> D-Galacturonate + NADH + H+ [EC 1.1.1.-]. Catalysed by D-galacturonate reductase (GAAA, K18106).
Step 2: L-Galactonate <=> 2-Dehydro-3-deoxy-L-galactonate. Reaction R10532: L-Galactonate <=> 2-Dehydro-3-deoxy-L-galactonate + H2O [EC 4.2.1.146]. Catalysed by L-galactonate dehydratase (GAAB, LGD1, K18102).
Step 3: 2-Dehydro-3-deoxy-L-galactonate <=> L-Glyceraldehyde. Reaction R10550: 2-Dehydro-3-deoxy-L-galactonate <=> Pyruvate + L-Glyceraldehyde [EC 4.1.2.54]. Catalysed by L-threo-3-deoxy-hexylosonate aldolase (GAAC, LGA1, K18103).
Step 4: L-Glyceraldehyde <=> Glycerol. Reaction R10563: L-Glyceraldehyde + NADPH + H+ <=> Glycerol + NADP+ [EC 1.1.1.372]. Catalysed by L-glyceraldehyde reductase (GAAD, K18107).

Galactose degradation, Leloir pathway, galactose => alpha-D-glucose-1P (module M00632):
Step 1: Reaction R10619: D-Galactose <=> alpha-D-Galactose [EC 5.1.3.3]. Catalysed by aldose 1-epimerase (galM, GALM, K01785).
Step 2: alpha-D-Galactose <=> alpha-D-Galactose 1-phosphate. Reaction R01092: ATP + alpha-D-Galactose <=> ADP + alpha-D-Galactose 1-phosphate [EC 2.7.1.6]. Catalysed by galactokinase (galK, GALK1, K00849).
Step 3: alpha-D-Galactose 1-phosphate + UDP-glucose <=> UDP-alpha-D-galactose + D-Glucose 1-phosphate. Reaction R00955: UDP-glucose + alpha-D-Galactose 1-phosphate <=> D-Glucose 1-phosphate + UDP-alpha-D-galactose [EC 2.7.7.12]. Catalysed by UDPglucose--hexose-1-phosphate uridylyltransferase (galT, GALT, K00965).
Step 4: UDP-alpha-D-galactose <=> UDP-glucose. Reaction R00291: UDP-glucose <=> UDP-alpha-D-galactose [EC 5.1.3.2]. Catalysed by UDP-glucose 4-epimerase (galE, GALE, K01784); UDP-glucose 4-epimerase (capD, K17716).

Sulfoglycolipids biosynthesis, ceramide/1-alkyl-2-acylglycerol => sulfatide/seminolipid (module M00067):
Step 1: N-Acylsphingosine <=> Galactosylceramide. Reaction R01500: UDP-alpha-D-galactose + N-Acylsphingosine <=> UDP + Galactosylceramide [EC 2.4.1.47]. Catalysed by ceramide galactosyltransferase (CGT, UGT8, K04628).
Step 2: Galactosylceramide <=> Sulfatide. Reaction R04017: 3'-Phosphoadenylyl sulfate + Galactosylceramide <=> Adenosine 3',5'-bisphosphate + Sulfatide [EC 2.8.2.11]. Catalysed by galactosylceramide sulfotransferase (GAL3ST1, K01019).
Step 3: New starting compound: 1-Alkyl-2-acylglycerol <=> Galactosyl-1-alkyl-2-acylglycerol. Reaction R10804: 1-Alkyl-2-acylglycerol + UDP-alpha-D-galactose <=> Galactosyl-1-alkyl-2-acylglycerol + UDP [EC 2.4.1.47]. Catalysed by ceramide galactosyltransferase (CGT, UGT8, K04628).
Step 4: Galactosyl-1-alkyl-2-acylglycerol <=> Seminolipid. Reaction R10805: 3'-Phosphoadenylyl sulfate + Galactosyl-1-alkyl-2-acylglycerol <=> Adenosine 3',5'-bisphosphate + Seminolipid [EC 2.8.2.11]. Catalysed by galactosylceramide sulfotransferase (GAL3ST1, K01019).

Catechol ortho-cleavage, catechol => 3-oxoadipate (module M00568):
Step 1: Catechol <=> cis,cis-Muconate. Reaction R00817: Catechol + Oxygen <=> cis,cis-Muconate [EC 1.13.11.1]. Catalysed by catechol 1,2-dioxygenase (catA, K03381).
Step 2: Reaction R06989: cis,cis-Muconate <=> (S)-5-Oxo-2,5-dihydrofuran-2-acetate [EC 5.5.1.1]. Catalysed by muconate cycloisomerase (catB, K01856).
Step 3: Reaction R06990: (S)-5-Oxo-2,5-dihydrofuran-2-acetate <=> 2-Oxo-2,3-dihydrofuran-5-acetate [EC 5.3.3.4]. Catalysed by muconolactone D-isomerase (catC, K03464).
Step 4: 2-Oxo-2,3-dihydrofuran-5-acetate <=> 3-Oxoadipate. Reaction R02991: 2-Oxo-2,3-dihydrofuran-5-acetate + H2O <=> 3-Oxoadipate [EC 3.1.1.24]. Catalysed by 3-oxoadipate enol-lactonase (pcaD, K01055); 3-oxoadipate enol-lactonase / 4-carboxymuconolactone decarboxylase (pcaL, K14727).

Dissimilatory sulfate reduction, sulfate => H2S (module M00596):
Step 1: Sulfate <=> Adenylyl sulfate. Reaction R00529 (cysNC, cysN, cysD, sat, PAPSS), as in step 1 of module M00176.
Step 2: Adenylyl sulfate <=> Sulfite. Reaction R08553: AMP + Sulfite + FAD <=> Adenylyl sulfate + FADH2 [EC 1.8.99.2]. Catalysed by adenylylsulfate reductase, subunit A (aprA, K00394); adenylylsulfate reductase, subunit B (aprB, K00395).
Step 3: Sulfite <=> Protein-trisulfide. Reaction R00861: Protein-trisulfide + NAD+ + 3 H2O <=> Protein dithiol + Sulfite + NADH + H+ [EC 1.8.1.22]. Catalysed by dissimilatory sulfite reductase alpha subunit (dsrA, K11180); dissimilatory sulfite reductase beta subunit (dsrB, K11181); dissimilatory sulfite reductase flavoprotein subunit (dsrL, K27196).
Step 4: Protein-trisulfide <=> Hydrogen sulfide. Reaction R13227: Hydrogen sulfide + Protein dithiol + 2 p-Benzoquinone <=> Protein-trisulfide + 2 Hydroquinone [EC 1.8.5.10]. Catalysed by [DsrC]-trisulfide reductase subunit M (dsrM, K27187); [DsrC]-trisulfide reductase subunit K (dsrK, K27188); [DsrC]-trisulfide reductase subunit J (dsrJ, K27189); [DsrC]-trisulfide reductase subunit O (dsrO, K27190); [DsrC]-trisulfide reductase subunit P (dsrP, K27191).

Triacylglycerol biosynthesis (module M00089):
Step 1: sn-Glycerol 3-phosphate <=> 1-Acyl-sn-glycerol 3-phosphate. Reaction R00851: sn-Glycerol 3-phosphate + Acyl-CoA <=> 1-Acyl-sn-glycerol 3-phosphate + CoA [EC 2.3.1.15]. Catalysed by glycerol-3-phosphate O-acyltransferase 1/2 (GPAT1_2, K00629); glycerol-3-phosphate O-acyltransferase (ATS1, K00630); glycerol-3-phosphate O-acyltransferase (plsB, K00631); glycerol-3-phosphate O-acyltransferase 3/4 (GPAT3_4, AGPAT9, K13506); glycerol-3-phosphate O-acyltransferase / dihydroxyacetone phosphate acyltransferase (GAT, K13507); glycerol-3-phosphate acyltransferase (GPAT, K13508).
Step 2: 1-Acyl-sn-glycerol 3-phosphate <=> Phosphatidate. Reaction R02241: Phosphatidate + CoA <=> 1-Acyl-sn-glycerol 3-phosphate + Acyl-CoA [EC 2.3.1.51]. Catalysed by 1-acyl-sn-glycerol-3-phosphate acyltransferase (plsC, K00655); lysophosphatidate acyltransferase (AGPAT1_2, K13509); lysocardiolipin and lysophospholipid acyltransferase (LCLAT1, AGPAT8, K13513); lysophospholipid acyltransferase 1/2 (MBOAT1_2, K13517); lysophospholipid acyltransferase (LPT1, ALE1, K13519); lysophosphatidic acid acyltransferase / lysophosphatidylinositol acyltransferase (AGPAT3_4, K13523); TAG lipase / steryl ester hydrolase / phospholipase A2 / LPA acyltransferase (TGL4, K14674); lysophosphatidiate acyltransferase (AGPAT5, K19007); 1-acylglycerol-3-phosphate O-acyltransferase (LOA1, K22831).
Step 3: Phosphatidate <=> 1,2-Diacyl-sn-glycerol. Reaction R02239: Phosphatidate + H2O <=> 1,2-Diacyl-sn-glycerol + Orthophosphate [EC 3.1.3.4, 3.1.3.81]. Catalysed by phospholipid phosphatase (PLPP1_2_3, K01080); phosphatidate phosphatase LPIN (LPIN, K15728); diacylglycerol diphosphate phosphatase / phosphatidate phosphatase (DPP1, DPPL, K18693).
Step 4: 1,2-Diacyl-sn-glycerol <=> Triacylglycerol. Reaction R02251: Triacylglycerol + CoA <=> 1,2-Diacyl-sn-glycerol + Acyl-CoA [EC 2.3.1.20]. Catalysed by wax synthase / diacylglycerol O-acyltransferase (tgs, wax-dgat, K00635); diacylglycerol O-acyltransferase 1 (DGAT1, K11155); diacylglycerol O-acyltransferase 2 (DGAT2, K11160); 2-acylglycerol O-acyltransferase 3 (MOGAT3, MGAT3, K14456); diacylglycerol O-acyltransferase / trehalose O-mycolyltransferase / mycolyltransferase Ag85 (fbp, K18851); diacylglycerol O-acyltransferase 2, plant (DGAT2, K22848); diacylglycerol O-acyltransferase 3, plant (DGAT3, K22849); diacylglycerol/phytol O-acyltransferase (PES, K27538); diacylglycerol/phytol O-acyltransferase (K27539).

Neocarzinostatin naphthoate moiety biosynthesis, malonyl-CoA => 2-hydroxy-5-methyl-1-naphthoate => 2-hydroxy-7-methoxy-5-methyl-1-naphthoyl-CoA (module M00830):
Step 1: Malonyl-CoA <=> 2-Hydroxy-5-methyl-1-naphthoate. Reaction R11125: Acetyl-CoA + 5 Malonyl-CoA + 2 NADPH + 2 H+ <=> 2-Hydroxy-5-methyl-1-naphthoate + 6 CoA + 5 CO2 + 3 H2O + 2 NADP+ [EC 2.3.1.237]. Catalysed by neocarzinostatin naphthoate synthase (ncsB, K20422).
Step 2: 2-Hydroxy-5-methyl-1-naphthoate <=> 2,7-Dihydroxy-5-methyl-1-naphthoate. Reaction R10796: 2-Hydroxy-5-methyl-1-naphthoate + 2 Reduced ferredoxin + 2 H+ + Oxygen <=> 2,7-Dihydroxy-5-methyl-1-naphthoate + 2 Oxidized ferredoxin + H2O [EC 1.14.15.31]. Catalysed by 2-hydroxy-5-methyl-1-naphthoate 7-hydroxylase (ncsB3, K20420).
Step 3: 2,7-Dihydroxy-5-methyl-1-naphthoate <=> 2-Hydroxy-7-methoxy-5-methyl-1-naphthoate. Reaction R10963: S-Adenosyl-L-methionine + 2,7-Dihydroxy-5-methyl-1-naphthoate <=> S-Adenosyl-L-homocysteine + 2-Hydroxy-7-methoxy-5-methyl-1-naphthoate [EC 2.1.1.303]. Catalysed by 2,7-dihydroxy-5-methyl-1-naphthoate 7-O-methyltransferase (ncsB1, K20421).
Step 4: 2-Hydroxy-7-methoxy-5-methyl-1-naphthoate <=> 2-Hydroxy-7-methoxy-5-methyl-1-naphthoyl-CoA. Reaction R10771: ATP + 2-Hydroxy-7-methoxy-5-methyl-1-naphthoate + CoA <=> AMP + Diphosphate + 2-Hydroxy-7-methoxy-5-methyl-1-naphthoyl-CoA [EC 6.2.1.43]. Catalysed by 2-hydroxy-7-methoxy-5-methyl-1-naphthoate---CoA ligase (ncsB2, K20423).
